PSPC1 (paraspeckle component 1)
Homo sapiens, CollecTRI2

Regulator class: DNA-binding transcription factor
Content: signed links from curated resources and from text mining of abstracts (ExTRI2); counts in brackets are statements of an increase or a decrease

Activated targets (5):
- ATM (ATM serine/threonine kinase): ExTRI2; PMID 38069409
- HK1 (hexokinase 1): ExTRI2; PMID 31401282
- IGF1R (insulin like growth factor 1 receptor): ExTRI2 (2 up, 0 down); PMID 32570949
- PRKDC (protein kinase, DNA-activated, catalytic subunit): ExTRI2; PMID 38069409
- TGFB1 (transforming growth factor beta 1): ExTRI2; PMID 29593326

Repressed targets (1):
- PTK6 (protein tyrosine kinase 6): ExTRI2; PMID 32158931

Targets with no sign in the literature, given a positive sign by the database's default rules (5):
- ALKBH5 (alkB homolog 5, RNA demethylase): ExTRI2; PMID 37369679
- CHEK1 (checkpoint kinase 1): ExTRI2; PMID 34490876
- ESR1 (estrogen receptor 1): ExTRI2; PMID 35681031
- GPX1 (glutathione peroxidase 1): ExTRI2; PMID 35910786
- SCFD2 (sec1 family domain containing 2): ExTRI2; PMID 35681031
